Adenylosuccinate Lyase Deficiency
Source: PathBank, through Pathway Commons. Organism: Homo sapiens.
Genes (42): ADA, ADCY2, ADSL, ADSS1, ADSS2, AK1, AMPD1, APRT, ATAD1, ATIC, DGUOK, ENTPD5, ENTPD8, GART, GDA, GMPR, GMPS, GNAS, GUCY1A2, GUCY1B1, GUK1, HPRT1, IMPDH1, ITPA, NME6, NT5C2, NUDT2, NUDT5, PAICS, PDE10A, PDE4D, PFAS, PNP, PPAT, PRKAR1A, PRKAR1B, PRKAR2A, PRKAR2B, PRPS1L1, RRM1, RRM2, XDH
Small molecules (61): 10-formyltetrahydrofolic acid; 2',3'-cyclic GMP; 2'-deoxyadenosine; 2'-deoxyadenosine 5'-monophosphate; 2'-deoxyguanosine; 2'-deoxyguanosine 5'-monophosphate; 2'-deoxyinosine; 2-deoxy-D-ribofuranose 1-phosphate; 2-formamido-N(1)-(5-phospho-D-ribosyl)acetamidine; 3',5'-cyclic AMP; 5'-Phosphoribosyl-N-formylglycinamide; 5'-xanthylic acid; 5,6,7,8-tetrahydrofolic acid; 5-O-phosphono-alpha-D-ribofuranosyl diphosphate; 5-amino-1-(5-phospho-D-ribosyl)imidazole; 5-amino-1-(5-phospho-D-ribosyl)imidazole-4-carboxylic acid; 5-aminoimidazole-4-carboxamide; 5-formamido-1-(5-phospho-D-ribosyl)imidazole-4-carboxamide; 5-phospho-beta-D-ribosylamine; 7,9-dihydro-1H-purine-2,6,8(3H)-trione; 9H-xanthine; ADP; ADP-D-ribose; AICA ribonucleotide; ATP; D-ribofuranose 5-phosphate; GDP; GTP; IDP; IMP; ITP; L-aspartic acid; L-glutamic acid; L-glutamine; N(1)-(5-phospho-D-ribosyl)glycinamide; N(6)-(1,2-dicarboxyethyl)-AMP; P(1),P(4)-bis(5'-guanosyl) tetraphosphate; SAICAR; adenine; adenosine; adenosine 5'-monophosphate; alpha-D-ribose 1-phosphate; ammonia; carbon dioxide; dADP; dATP; dGDP; dGTP; diphosphate(4-); fumaric acid; glycine; guanine; guanosine; guanosine 5'-monophosphate; hydrogen peroxide; hypoxanthine; inosine; phosphate(3-); phosphoric acid; water; xanthosine
Pathway Commons derived these pairs by rule from the database's reactions. Any PMIDs belong to those reactions, and may not test the pair.

Relations between its molecules:
- ADCY2 changes the state of PRKAR1A, PRKAR1B, PRKAR2A, PRKAR2B [PMID 1677768, 2001286, 2114169, 3104109, 6328915, 7589461 and 23 more].
- GNAS changes the state of PRKAR1A, PRKAR1B [PMID 1677768, 2001286, 2114169, 3104109, 6328915, 7589461 and 26 more]; PRKAR2A, PRKAR2B [PMID 1677768, 2001286, 2114169, 3104109, 6328915, 7589461 and 23 more].
- ADA catalyses a step that precedes the step catalysed by AMPD1, GMPS, NT5C2; GMPR [PMID 6947796, 12381379]; PNP [PMID 114517, 1384322, 2104852, 3029074, 3182793, 6087295 and 7 more].
- Each of ADCY2, GNAS catalyses a step that precedes the step catalysed by PDE4D [PMID 1677768, 2001286, 2114169, 3104109, 6328915, 7589461 and 28 more].
- ADSL catalyses a step that precedes the step catalysed by ADSS1, ADSS2, APRT, PAICS, PRPS1L1; AK1 [PMID 1302001, 2004782, 16973378]; AMPD1 [PMID 1302001, 1400401, 1429593, 2004782, 2345176, 8366112 and 3 more]; ATIC [PMID 1302001, 2004782, 8366112, 8567683, 9378707, 10958654 and 5 more].
- ADSS1 catalyses a step that precedes the step catalysed by ADSL [PMID 1592113, 8366112, 10958654, 15786719, 16973378]; AMPD1, ATIC, GMPR, HPRT1, IMPDH1, NT5C2, PAICS.
- ADSS2 catalyses a step that precedes the step catalysed by ADSL [PMID 1302001, 1592113, 2004782, 2004783, 8366112, 10958654 and 2 more]; AMPD1, ATIC, GMPR, HPRT1, IMPDH1, NT5C2, PAICS.
- AK1 catalyses a step that precedes the step catalysed by GUK1, NME6; NT5C2 [PMID 11133996].
- AMPD1 catalyses a step that precedes the step catalysed by ADA, ADSL, AK1, APRT, GMPR, GMPS, HPRT1, PRPS1L1; ADSS1 [PMID 1429593, 1592113, 9857047, 15786719]; ADSS2 [PMID 1400401, 1429593, 1592113, 2004783, 2345176, 9857047 and 1 more]; ATIC [PMID 1400401, 2345176, 9378707, 11948179, 14966129]; IMPDH1 [PMID 1400401, 1429593, 2345176, 2902093, 7763314, 7903306 and 2 more]; NT5C2 [PMID 1383219, 1400401, 1429593, 2159925, 2345176, 2549385 and 7 more].
- APRT catalyses a step that precedes the step catalysed by ADSL, ATIC, GDA, GMPR, GUK1, HPRT1, PNP, PPAT, PRPS1L1; AK1 [PMID 7056730, 14674717, 15196008]; AMPD1 [PMID 457664, 1400401, 1429593, 2345176, 7056730, 9857047 and 3 more]; NT5C2 [PMID 7056730, 11133996, 14674717, 15196008].
- ATIC catalyses a step that precedes the step catalysed by ADSL, AMPD1, APRT, GART, HPRT1; ADSS1 [PMID 1592113, 8567683, 11096114, 11948179, 15786719, 18388293]; ADSS2 [PMID 1592113, 2004783, 8567683, 9378707, 11096114, 11948179 and 3 more]; GMPR [PMID 11948179]; IMPDH1 [PMID 2902093, 7763314, 7903306, 8567683, 9378707, 11096114 and 4 more]; NT5C2 [PMID 1383219, 2159925, 2549385, 2848805, 8567683, 9378707 and 9 more].
- ENTPD8 catalyses a step that precedes the step catalysed by ADSS1, ADSS2, AMPD1, ATIC, GMPR, HPRT1, IMPDH1, NT5C2.
- GART catalyses a step that precedes the step catalysed by ATIC; PFAS [PMID 2147474, 8110788, 11381136, 12450384, 18388293].
- GDA catalyses a step that precedes the step catalysed by ADA, AMPD1, GMPS, HPRT1; GMPR [PMID 2372926, 3966794, 10075721, 20023034]; PNP [PMID 6087295, 9305963, 10075721].
- GMPR catalyses a step that precedes the step catalysed by ADA, AMPD1, APRT, GMPS, HPRT1; ADSS1 [PMID 218932, 1592113, 12009299, 15786719, 16359702]; ADSS2 [PMID 218932, 1592113, 8188226, 12009299, 15786719, 16359702]; ATIC [PMID 8188226, 9378707, 11948179, 12009299, 14966129]; GUK1 [PMID 8663313]; IMPDH1 [PMID 218932, 7903306, 8188226, 12009299, 16359702, 16464785]; NT5C2 [PMID 218932, 1383219, 2159925, 2549385, 2848805, 8188226 and 7 more].
- GMPS catalyses a step that precedes the step catalysed by ADSL, APRT, HPRT1, PPAT, PRPS1L1; AK1 [PMID 8089153]; AMPD1 [PMID 1400401, 1429593, 2345176, 7706277, 8089153, 9857047 and 1 more]; GMPR [PMID 218932, 7706277, 8089153, 8188226, 12009299, 16359702]; GUK1 [PMID 197968, 211390, 8089153, 8663313, 17277075, 23816837]; NT5C2 [PMID 8089153, 8450671, 10766785, 11133996].
- Each of GUCY1A2, GUCY1B1 catalyses a step that precedes the step catalysed by PDE10A [PMID 1352257, 1356371, 7601467, 7761400, 7777544, 7954658 and 31 more].
- GUK1 catalyses a step that precedes the step catalysed by APRT, HPRT1; GMPR [PMID 8188226, 12009299]; NME6 [PMID 8663313]; NT5C2 [PMID 8450671, 10899995].
- HPRT1 catalyses a step that precedes the step catalysed by ADSS1 [PMID 6093778, 9132023, 15786719]; ADSS2 [PMID 1592113, 2004783, 3008106, 6093778, 6853490, 9132023]; AMPD1, APRT, GDA, GMPS, PNP, PPAT, PRPS1L1; ATIC [PMID 3008106, 6853490, 9378707, 11948179, 14966129]; GMPR [PMID 3008106, 6093778, 6853490, 8188226, 9132023, 12009299]; GUK1 [PMID 3008106, 6853490, 8663313, 9132023]; IMPDH1 [PMID 942489, 2902093, 3008106, 5767308, 6093778, 6853490 and 3 more]; NT5C2 [PMID 3008106, 6093778, 6853490, 8450671, 9132023, 10766785 and 1 more].
- IMPDH1 catalyses a step that precedes the step catalysed by GMPS [PMID 942489, 2902093, 7706277, 7763314, 7903306, 8089153 and 2 more]; HPRT1; NT5C2 [PMID 2848805, 2902093, 7763314, 15699053, 16464785].
- ITPA catalyses a step that precedes the step catalysed by ADSS1, ADSS2 [PMID 1592113, 11278832, 15786719, 20081199]; AMPD1, APRT, GMPR, GUK1, HPRT1; ATIC [PMID 9378707, 11278832, 11948179, 14966129]; IMPDH1 [PMID 7903306, 11278832, 16464785, 20081199]; NT5C2 [PMID 1383219, 2159925, 2549385, 2848805, 11133996, 11278832 and 8 more].
- NME6 catalyses a step that precedes the step catalysed by ADCY2, AK1, GNAS, GUK1, PRPS1L1; ENTPD8 [PMID 31912, 237878, 1968061, 3511062, 4380255, 8981046 and 3 more]; GUCY1A2, GUCY1B1 [PMID 1352257, 7601467, 7761400, 7777544, 7954658, 8838319 and 8 more]; ITPA [PMID 7050910, 10727395, 11278832].
- NT5C2 catalyses a step that precedes the step catalysed by ADA [PMID 280136, 2159925, 6947796, 8450671, 11133996, 12381379 and 2 more]; AK1, GUK1; PNP [PMID 114517, 2159925, 2737800, 2848805, 6087295, 8450671 and 8 more].
- NUDT2 catalyses a step that precedes the step catalysed by APRT, GMPR, HPRT1; GUK1 [PMID 8663313]; NT5C2 [PMID 7767787, 9479504, 10766785, 11133996].
- NUDT5 catalyses a step that precedes the step catalysed by ADSL, APRT; AK1 [PMID 10567213, 10722730, 12717453]; AMPD1 [PMID 1400401, 1429593, 2345176, 9857047, 10567213, 10722730 and 5 more]; PRPS1L1 [PMID 4328836, 17052728, 18462755, 21389046, 25692488, 27257257].
- PAICS catalyses a step that precedes the step catalysed by ADSL [PMID 1302001, 2004782, 2183217, 2253271, 8366112, 10958654 and 3 more]; ADSS1; ADSS2 [PMID 1592113].
- PDE10A catalyses a step that precedes the step catalysed by APRT, HPRT1; GMPR [PMID 218932, 8188226, 8557689, 8786098, 8884271, 9210593 and 16 more]; GUK1 [PMID 8663313, 8786098, 8884271, 9210593, 9419816, 9624146 and 11 more]; NT5C2 [PMID 8450671, 8786098, 8884271, 9210593, 9419816, 9624146 and 21 more].
- PDE4D catalyses a step that precedes the step catalysed by ADSL, APRT, PRPS1L1; AK1 [PMID 8884271, 9210593, 9419816, 10725373, 10872825, 10906126 and 13 more]; AMPD1 [PMID 1400401, 1429593, 2345176, 8562305, 8884271, 9102399 and 26 more].
- PFAS catalyses a step that precedes the step catalysed by PPAT.
- PNP catalyses a step that precedes the step catalysed by ADA [PMID 6087295, 9305963, 12381379, 15016824]; APRT [PMID 6087295, 9305963, 14674717, 15196008]; GDA [PMID 114517, 2104852, 2372926, 3029074, 3966794, 6087295 and 5 more]; HPRT1 [PMID 114517, 3008106, 6087295, 6093778, 6853490, 9132023 and 3 more]; NT5C2.
- PPAT catalyses a step that precedes the step catalysed by APRT, GMPS, HPRT1, PFAS, PRPS1L1; GART [PMID 762062, 2147474, 2183217, 4348202, 4726295, 8106516 and 3 more].
- PRPS1L1 catalyses a step that precedes the step catalysed by ADCY2, ADSL, AK1, GNAS; AMPD1 [PMID 1429593, 4328836, 9857047]; APRT [PMID 457664, 865583, 1746557, 3343350, 4328836, 7056730 and 3 more]; HPRT1 [PMID 1282899, 2738157, 4328836, 5767308, 6093778, 6300847 and 3 more]; PPAT [PMID 762062, 4328836, 4348202, 4726295, 8106516, 8380692 and 1 more].
- 5'-Phosphoribosyl-N-formylglycinamide is consumed under control of PFAS.
- water is consumed under control of ATAD1, ENTPD8; ENTPD5 [PMID 8955160, 9676430]; ITPA [PMID 10727395].
- ATP is consumed under control of ADCY2 [PMID 7814360, 12834807, 14734786]; ATAD1, GNAS, NME6, PRPS1L1.
- Each of glycine, N(1)-(5-phospho-D-ribosyl)glycinamide, 2-formamido-N(1)-(5-phospho-D-ribosyl)acetamidine is consumed under control of GART.
- 10-formyltetrahydrofolic acid is consumed under control of ATIC, GART.
- 5'-xanthylic acid is consumed under control of GMPS, HPRT1, NT5C2.
- P(1),P(4)-bis(5'-guanosyl) tetraphosphate is consumed under control of NUDT2 [PMID 7487923, 15596429].
- N(6)-(1,2-dicarboxyethyl)-AMP is consumed under control of ADSL, ADSS1, ADSS2.
- GTP is consumed under control of ENTPD8, GUCY1A2, ITPA, NME6; GUCY1B1 [PMID 22171090].
- L-glutamic acid is consumed under control of PPAT.
- adenosine 5'-monophosphate is consumed under control of ADSL, AK1, APRT, ENTPD5, PRPS1L1; AMPD1 [PMID 1400401, 2345176].
- ITP is consumed under control of ENTPD8, ITPA, NME6.
- ammonia is consumed under control of ADA, AMPD1, GMPR, GMPS.
- dADP is consumed under control of AK1, ENTPD5, NME6, RRM1, RRM2.
- 2'-deoxyguanosine 5'-monophosphate is consumed under control of DGUOK, GUK1, NT5C2.
- guanine is consumed under control of APRT; GDA [PMID 2372926, 3966794, 10075721, 19470646]; HPRT1 [PMID 1282899, 2738157, 3008106, 6300847, 6853490, 9132023 and 2 more]; PNP [PMID 6087295, 9305963].
- dATP is consumed under control of NME6.
- Each of alpha-D-ribose 1-phosphate, 2-deoxy-D-ribofuranose 1-phosphate is consumed under control of PNP.
- adenosine is consumed under control of ADA [PMID 2166947, 2783588, 3182793, 6947796, 12381379, 15016824 and 2 more]; PNP [PMID 6087295, 9305963].
- adenine is consumed under control of APRT [PMID 457664, 865583, 1746557, 3343350, 7056730, 7915931 and 4 more]; PNP [PMID 6087295, 9305963].
- guanosine is consumed under control of PNP [PMID 114517, 1384322, 2104852, 3029074, 6087295, 6771276 and 1 more].
- ADP is consumed under control of ENTPD5 [PMID 8955160, 9676430]; GUK1, NME6.
- ADP-D-ribose is consumed under control of NUDT5.
- L-aspartic acid is consumed under control of ADSS1, ADSS2, PAICS.
- 5-O-phosphono-alpha-D-ribofuranosyl diphosphate is consumed under control of APRT, HPRT1, PPAT, PRPS1L1.
- 2'-deoxyguanosine is consumed under control of DGUOK [PMID 2845866, 6295492, 8692979, 11427893]; NT5C2; PNP [PMID 1384322, 2104852, 3029074, 6087295, 6771276, 9305963 and 1 more].
- IMP is consumed under control of ADSS1, ADSS2, AMPD1, ATIC, GMPR, HPRT1, IMPDH1, NT5C2.
- 2'-deoxyadenosine is consumed under control of ADA [PMID 2166947, 2783588, 3182793, 6947796, 12381379, 15016824]; NT5C2; PNP [PMID 6087295, 9305963].
- guanosine 5'-monophosphate is consumed under control of APRT, GMPR, GUK1, HPRT1, NT5C2.
- hypoxanthine is consumed under control of HPRT1 [PMID 1282899, 2738157, 3008106, 6093778, 6300847, 6853490 and 3 more]; PNP [PMID 6087295, 9305963, 14706628]; XDH [PMID 2610112, 7929072, 8670112, 17301077, 18538891, 18538892 and 1 more].
- 3',5'-cyclic AMP is consumed under control of PDE4D.
- GDP is consumed under control of ENTPD5, GUK1, NME6.
- inosine is consumed under control of PNP [PMID 114517, 1384322, 2104852, 3029074, 6087295, 6771276 and 2 more].
- 9H-xanthine is consumed under control of HPRT1; PNP [PMID 6087295, 9305963]; XDH [PMID 6094556, 8670112, 12637268, 17301077, 23203137].
- 2'-deoxyadenosine 5'-monophosphate is consumed under control of AK1, NT5C2.
- IDP is consumed under control of ENTPD8, NME6.
- fumaric acid is consumed under control of ADSL.
- L-glutamine is consumed under control of PFAS; PPAT [PMID 8106516, 8380692, 9108165].
- xanthosine is consumed under control of PNP [PMID 6087295, 9305963, 12180982].
- SAICAR is consumed under control of ADSL, PAICS.
- phosphate(3-) is consumed under control of ENTPD5.
- Each of 5-formamido-1-(5-phospho-D-ribosyl)imidazole-4-carboxamide, 5,6,7,8-tetrahydrofolic acid is consumed under control of ATIC.
- AICA ribonucleotide is consumed under control of ADSL, APRT, ATIC.
- 5-aminoimidazole-4-carboxamide is consumed under control of APRT.
- 2',3'-cyclic GMP is consumed under control of PDE10A.
- Each of 5-amino-1-(5-phospho-D-ribosyl)imidazole-4-carboxylic acid, 5-amino-1-(5-phospho-D-ribosyl)imidazole is consumed under control of PAICS.
- dGDP is consumed under control of GUK1, NME6, RRM1, RRM2.
- 2'-deoxyinosine is consumed under control of ADA; PNP [PMID 1384322, 2104852, 3029074, 6087295, 6771276, 9305963 and 2 more].
- 5-phospho-beta-D-ribosylamine is consumed under control of GART, PPAT.
- D-ribofuranose 5-phosphate is consumed under control of PRPS1L1.
- 5'-Phosphoribosyl-N-formylglycinamide is used to produce 2-formamido-N(1)-(5-phospho-D-ribosyl)acetamidine, L-glutamic acid.
- water is used to produce adenosine 5'-monophosphate [PMID 8955160, 9676430]; ADP, GDP, guanosine 5'-monophosphate, phosphate(3-), phosphoric acid.
- ATP is used to produce 5-O-phosphono-alpha-D-ribofuranosyl diphosphate, ADP, GTP, adenosine 5'-monophosphate, diphosphate(4-), phosphoric acid; 3',5'-cyclic AMP [PMID 6285339, 7814360, 12724328, 12834807, 14734786, 15521361].
- glycine is used to produce N(1)-(5-phospho-D-ribosyl)glycinamide.
- 10-formyltetrahydrofolic acid is used to produce 5'-Phosphoribosyl-N-formylglycinamide, 5,6,7,8-tetrahydrofolic acid, 5-formamido-1-(5-phospho-D-ribosyl)imidazole-4-carboxamide.
- 5'-xanthylic acid is used to produce 5-O-phosphono-alpha-D-ribofuranosyl diphosphate, 9H-xanthine, adenosine 5'-monophosphate, guanosine 5'-monophosphate, xanthosine.
- Each of P(1),P(4)-bis(5'-guanosyl) tetraphosphate, 2',3'-cyclic GMP is used to produce guanosine 5'-monophosphate.
- N(6)-(1,2-dicarboxyethyl)-AMP is used to produce IMP, L-aspartic acid, adenosine 5'-monophosphate, fumaric acid.
- GTP is used to produce 2',3'-cyclic GMP, ATP, guanosine 5'-monophosphate, phosphate(3-); GDP [PMID 8774883, 11604548, 15780592, 17097148, 17604717, 18466115 and 2 more].
- L-glutamic acid is used to produce 5-O-phosphono-alpha-D-ribofuranosyl diphosphate, L-glutamine.
- adenosine 5'-monophosphate is used to produce 5-O-phosphono-alpha-D-ribofuranosyl diphosphate, ATP, D-ribofuranose 5-phosphate, IMP, N(6)-(1,2-dicarboxyethyl)-AMP, ammonia, water; adenine [PMID 692402, 6778226]; ADP [PMID 195572, 8843353, 9434148, 11485571].
- ITP is used to produce ATP, IDP, IMP.
- ammonia is used to produce 2'-deoxyadenosine, adenosine 5'-monophosphate, guanosine 5'-monophosphate.
- dADP is used to produce 2'-deoxyadenosine 5'-monophosphate, ATP, dATP.
- 2'-deoxyguanosine 5'-monophosphate is used to produce 2'-deoxyguanosine, ATP, dGDP.
- guanine is used to produce ammonia, guanosine 5'-monophosphate; 2'-deoxyguanosine, guanosine [PMID 2104852, 3029074, 6087295, 6771276, 9305963]; 9H-xanthine [PMID 10075721, 19470646].
- dATP is used to produce ATP, dADP.
- alpha-D-ribose 1-phosphate is used to produce adenosine, guanosine, inosine, xanthosine.
- adenosine is used to produce ammonia [PMID 15926889, 20147294]; alpha-D-ribose 1-phosphate; adenine [PMID 6087295, 9305963]; inosine [PMID 3182793, 12381379, 15016824, 15926889, 20147294].
- adenine is used to produce adenosine 5'-monophosphate [PMID 692402, 6778226, 14674717, 15196008]; 2'-deoxyadenosine, adenosine [PMID 6087295, 9305963].
- guanosine is used to produce guanine [PMID 2104852, 3029074, 6087295, 6771276, 9305963]; alpha-D-ribose 1-phosphate.
- ADP is used to produce ATP, guanosine 5'-monophosphate; adenosine 5'-monophosphate [PMID 195572, 8843353, 8955160, 9434148, 9676430, 11278936 and 1 more].
- ADP-D-ribose is used to produce D-ribofuranose 5-phosphate, adenosine 5'-monophosphate.
- Each of L-aspartic acid, fumaric acid is used to produce N(6)-(1,2-dicarboxyethyl)-AMP, SAICAR.
- 5-O-phosphono-alpha-D-ribofuranosyl diphosphate is used to produce 5'-xanthylic acid, 5-phospho-beta-D-ribosylamine, AICA ribonucleotide, ATP, D-ribofuranose 5-phosphate, IMP, L-glutamic acid, adenosine 5'-monophosphate, guanosine 5'-monophosphate.
- 2'-deoxyguanosine is used to produce 2'-deoxyguanosine 5'-monophosphate, 2-deoxy-D-ribofuranose 1-phosphate; guanine [PMID 2104852, 3029074, 6087295, 6771276, 9305963].
- IMP is used to produce 5'-xanthylic acid, 5-O-phosphono-alpha-D-ribofuranosyl diphosphate, 5-formamido-1-(5-phospho-D-ribosyl)imidazole-4-carboxamide, N(6)-(1,2-dicarboxyethyl)-AMP, adenosine 5'-monophosphate, guanosine 5'-monophosphate, hypoxanthine, inosine.
- 2'-deoxyadenosine is used to produce 2'-deoxyadenosine 5'-monophosphate, 2-deoxy-D-ribofuranose 1-phosphate, ammonia; adenine [PMID 6087295, 9305963]; 2'-deoxyinosine [PMID 3182793, 12381379, 15016824].
- guanosine 5'-monophosphate is used to produce 5-O-phosphono-alpha-D-ribofuranosyl diphosphate, ADP, GDP, IMP, ammonia, guanine, guanosine.
- hypoxanthine is used to produce hydrogen peroxide [PMID 1643670, 3010873, 8343533, 8670112, 11993848, 17301077 and 3 more]; IMP; 2'-deoxyinosine, inosine [PMID 2104852, 3029074, 6087295, 6771276, 9305963, 14706628]; 9H-xanthine [PMID 1643670, 2713424, 3010873, 8248161, 8343533, 8670112 and 5 more].
- 3',5'-cyclic AMP is used to produce adenosine 5'-monophosphate.
- GDP is used to produce ADP, ATP, guanosine 5'-monophosphate; GTP [PMID 9853756, 11752597, 17084085].
- inosine is used to produce alpha-D-ribose 1-phosphate; hypoxanthine [PMID 2104852, 3029074, 6087295, 6771276, 9305963, 14706628].
- 9H-xanthine is used to produce 5'-xanthylic acid; 7,9-dihydro-1H-purine-2,6,8(3H)-trione [PMID 1643670, 8343533, 8670112, 11246119, 12632927, 12637268 and 5 more]; xanthosine [PMID 6087295, 9305963].
- 2'-deoxyadenosine 5'-monophosphate is used to produce 2'-deoxyadenosine, dADP.
- IDP is used to produce IMP, ITP.
- L-glutamine is used to produce 2-formamido-N(1)-(5-phospho-D-ribosyl)acetamidine, 5-phospho-beta-D-ribosylamine, L-glutamic acid.
- xanthosine is used to produce alpha-D-ribose 1-phosphate; 9H-xanthine [PMID 6087295, 9305963].
- SAICAR is used to produce 5-amino-1-(5-phospho-D-ribosyl)imidazole-4-carboxylic acid, AICA ribonucleotide, ATP, L-aspartic acid, fumaric acid.
- N(1)-(5-phospho-D-ribosyl)glycinamide is used to produce 5'-Phosphoribosyl-N-formylglycinamide, 5,6,7,8-tetrahydrofolic acid.
- phosphate(3-) is used to produce dATP.
- 5-formamido-1-(5-phospho-D-ribosyl)imidazole-4-carboxamide is used to produce 10-formyltetrahydrofolic acid, AICA ribonucleotide, IMP.
- AICA ribonucleotide is used to produce 5,6,7,8-tetrahydrofolic acid, 5-O-phosphono-alpha-D-ribofuranosyl diphosphate, 5-aminoimidazole-4-carboxamide, 5-formamido-1-(5-phospho-D-ribosyl)imidazole-4-carboxamide, SAICAR.
- 2-formamido-N(1)-(5-phospho-D-ribosyl)acetamidine is used to produce 5-amino-1-(5-phospho-D-ribosyl)imidazole.
- 5-aminoimidazole-4-carboxamide is used to produce AICA ribonucleotide.
- 5,6,7,8-tetrahydrofolic acid is used to produce 10-formyltetrahydrofolic acid, AICA ribonucleotide.
- 5-amino-1-(5-phospho-D-ribosyl)imidazole-4-carboxylic acid is used to produce 5-amino-1-(5-phospho-D-ribosyl)imidazole, SAICAR.
- 2-deoxy-D-ribofuranose 1-phosphate is used to produce 2'-deoxyadenosine, 2'-deoxyguanosine, 2'-deoxyinosine.
- 5-amino-1-(5-phospho-D-ribosyl)imidazole is used to produce 5-amino-1-(5-phospho-D-ribosyl)imidazole-4-carboxylic acid.
- dGDP is used to produce 2'-deoxyguanosine 5'-monophosphate, ATP, dGTP.
- 2'-deoxyinosine is used to produce 2'-deoxyadenosine, 2-deoxy-D-ribofuranose 1-phosphate; hypoxanthine [PMID 2104852, 3029074, 6087295, 6771276, 9305963, 14706628].
- 5-phospho-beta-D-ribosylamine is used to produce 5-O-phosphono-alpha-D-ribofuranosyl diphosphate, L-glutamine, N(1)-(5-phospho-D-ribosyl)glycinamide.
- D-ribofuranose 5-phosphate is used to produce 5-O-phosphono-alpha-D-ribofuranosyl diphosphate, adenosine 5'-monophosphate.
- ADA controls production of 2'-deoxyadenosine, ammonia; inosine [PMID 3182793, 6947796, 12381379, 15016824, 16221767]; 2'-deoxyinosine [PMID 3182793, 6947796, 12381379, 15016824].
- ADCY2 controls production of 3',5'-cyclic AMP [PMID 7814360, 12834807, 14734786]; diphosphate(4-).
- ADSL controls production of AICA ribonucleotide, N(6)-(1,2-dicarboxyethyl)-AMP, SAICAR, fumaric acid; adenosine 5'-monophosphate [PMID 1302001, 2004782].
- Each of ADSS1, ADSS2 controls production of IMP, L-aspartic acid, N(6)-(1,2-dicarboxyethyl)-AMP.
- AK1 controls production of 2'-deoxyadenosine 5'-monophosphate, ADP, dADP.
- AMPD1 controls production of IMP, adenosine 5'-monophosphate, ammonia.
- APRT controls production of adenosine 5'-monophosphate [PMID 14674717, 15196008]; 5-O-phosphono-alpha-D-ribofuranosyl diphosphate, 5-aminoimidazole-4-carboxamide, AICA ribonucleotide, adenine, guanine, guanosine 5'-monophosphate.
- ATAD1 controls production of ADP, phosphoric acid.
- ATIC controls production of 10-formyltetrahydrofolic acid, 5,6,7,8-tetrahydrofolic acid, 5-formamido-1-(5-phospho-D-ribosyl)imidazole-4-carboxamide, AICA ribonucleotide, IMP.
- DGUOK controls production of 2'-deoxyguanosine, 2'-deoxyguanosine 5'-monophosphate.
- ENTPD5 controls production of ADP, dATP, guanosine 5'-monophosphate, water; adenosine 5'-monophosphate [PMID 8955160, 9676430].
- ENTPD8 controls production of GDP, IDP, IMP, phosphate(3-).
- GART controls production of 5'-Phosphoribosyl-N-formylglycinamide, 5,6,7,8-tetrahydrofolic acid, 5-amino-1-(5-phospho-D-ribosyl)imidazole, N(1)-(5-phospho-D-ribosyl)glycinamide.
- GDA controls production of ammonia; 9H-xanthine [PMID 2372926, 3966794, 10075721, 19470646].
- GMPR controls production of IMP, ammonia, guanosine 5'-monophosphate.
- GMPS controls production of adenosine 5'-monophosphate [PMID 4073493]; guanosine 5'-monophosphate.
- GNAS controls production of 3',5'-cyclic AMP [PMID 11895442, 12724320, 15598656]; diphosphate(4-).
- Each of GUCY1A2, GUCY1B1 controls production of 2',3'-cyclic GMP.
- GUK1 controls production of 2'-deoxyguanosine 5'-monophosphate, ADP, GDP, dGDP, guanosine 5'-monophosphate.
- HPRT1 controls production of 5'-xanthylic acid, 5-O-phosphono-alpha-D-ribofuranosyl diphosphate, 9H-xanthine, IMP, guanine, guanosine 5'-monophosphate, hypoxanthine.
- IMPDH1 controls production of 5'-xanthylic acid.
- ITPA controls production of IMP, guanosine 5'-monophosphate.
- NME6 controls production of ADP, ATP, GDP, GTP, IDP, ITP, dADP, dATP, dGTP.
- NT5C2 controls production of 2'-deoxyadenosine 5'-monophosphate, 2'-deoxyguanosine 5'-monophosphate; guanosine [PMID 2157703, 2848805, 8450671, 10681516, 10766785, 11083867 and 2 more]; 2'-deoxyguanosine [PMID 2157703, 2848805, 10681516, 10766785, 10899995, 11083867 and 2 more]; 2'-deoxyadenosine [PMID 8450671]; inosine [PMID 1383219, 2157703, 2159925, 2549385, 2848805, 10681516 and 7 more]; xanthosine [PMID 2848805, 15699053].
- Each of NUDT2, PDE10A controls production of guanosine 5'-monophosphate.
- NUDT5 controls production of adenosine 5'-monophosphate [PMID 10567213, 10722730, 12717453]; D-ribofuranose 5-phosphate.
- PAICS controls production of 5-amino-1-(5-phospho-D-ribosyl)imidazole, 5-amino-1-(5-phospho-D-ribosyl)imidazole-4-carboxylic acid, L-aspartic acid, SAICAR.
- PDE4D controls production of adenosine 5'-monophosphate [PMID 8884271, 9210593, 9419816, 10725373, 10872825, 10906126 and 13 more].
- PFAS controls production of 2-formamido-N(1)-(5-phospho-D-ribosyl)acetamidine, L-glutamic acid.
- PNP controls production of guanine [PMID 114517, 2104852, 3029074, 6087295, 6771276, 9305963 and 1 more]; 2-deoxy-D-ribofuranose 1-phosphate, alpha-D-ribose 1-phosphate; 2'-deoxyadenosine, 2'-deoxyguanosine, adenine, adenosine, guanosine, xanthosine [PMID 6087295, 9305963]; hypoxanthine [PMID 114517, 2104852, 3029074, 6087295, 6771276, 9305963 and 2 more]; 2'-deoxyinosine, inosine [PMID 6087295, 9305963, 14706628]; 9H-xanthine [PMID 6087295, 9305963, 12180982].
- PPAT controls production of 5-O-phosphono-alpha-D-ribofuranosyl diphosphate, 5-phospho-beta-D-ribosylamine, L-glutamic acid, L-glutamine.
- PRPS1L1 controls production of 5-O-phosphono-alpha-D-ribofuranosyl diphosphate, ATP, D-ribofuranose 5-phosphate, adenosine 5'-monophosphate.
- Each of RRM1, RRM2 controls production of dADP, dGDP.
- XDH controls production of hydrogen peroxide [PMID 6094556, 8670112, 12637268, 17301077, 18538891, 18538892 and 1 more]; 9H-xanthine [PMID 2610112, 8670112, 17301077, 18538891, 18538892, 23203137]; 7,9-dihydro-1H-purine-2,6,8(3H)-trione [PMID 6094556, 8670112, 9091892, 12637268, 17301077, 19158351 and 2 more].
- 5'-Phosphoribosyl-N-formylglycinamide reacts with L-glutamine.
- water reacts with ADP, ATP, GDP, GTP.
- ATP reacts with D-ribofuranose 5-phosphate, GDP.
- glycine reacts with 5-phospho-beta-D-ribosylamine.
- 10-formyltetrahydrofolic acid reacts with AICA ribonucleotide, N(1)-(5-phospho-D-ribosyl)glycinamide.
- 5'-xanthylic acid reacts with ammonia, diphosphate(4-).
- Each of N(6)-(1,2-dicarboxyethyl)-AMP, adenosine, guanosine, 2'-deoxyguanosine, inosine, xanthosine reacts with phosphate(3-).
- Each of GTP, ITP, 2'-deoxyguanosine 5'-monophosphate, dATP reacts with ADP.
- L-glutamic acid reacts with 5-phospho-beta-D-ribosylamine, diphosphate(4-).
- adenosine 5'-monophosphate reacts with 5-O-phosphono-alpha-D-ribofuranosyl diphosphate, diphosphate(4-), fumaric acid, phosphoric acid.
- ammonia reacts with 2'-deoxyinosine, IMP.
- dADP reacts with ADP, phosphate(3-).
- guanine reacts with 2-deoxy-D-ribofuranose 1-phosphate, 5-O-phosphono-alpha-D-ribofuranosyl diphosphate, alpha-D-ribose 1-phosphate.
- alpha-D-ribose 1-phosphate reacts with 9H-xanthine, adenine, hypoxanthine.
- carbon dioxide reacts with 5-amino-1-(5-phospho-D-ribosyl)imidazole.
- adenine reacts with 2-deoxy-D-ribofuranose 1-phosphate, 5-O-phosphono-alpha-D-ribofuranosyl diphosphate.
- ADP reacts with GDP, SAICAR, dGDP.
- L-aspartic acid reacts with 5-amino-1-(5-phospho-D-ribosyl)imidazole-4-carboxylic acid, IMP.
- 5-O-phosphono-alpha-D-ribofuranosyl diphosphate reacts with 5-aminoimidazole-4-carboxamide, 9H-xanthine, L-glutamine, hypoxanthine.
- Each of IMP, guanosine 5'-monophosphate reacts with diphosphate(4-).
- 2'-deoxyadenosine reacts with phosphate(3-), phosphoric acid.
- hypoxanthine reacts with 2-deoxy-D-ribofuranose 1-phosphate.
- fumaric acid reacts with AICA ribonucleotide.
- SAICAR reacts with phosphoric acid.
- diphosphate(4-) reacts with 5-phospho-beta-D-ribosylamine, AICA ribonucleotide.
- phosphate(3-) reacts with 2'-deoxyinosine.
- 5-formamido-1-(5-phospho-D-ribosyl)imidazole-4-carboxamide reacts with 5,6,7,8-tetrahydrofolic acid.
- Found in complexes with one another: GUCY1A2, GUCY1B1 [PMID 1683630, 2466984, 14681455, 23505436].
- Found in complexes with one another: RRM1, RRM2 [PMID 14681455, 18997010, 24600515].